Pathway: polypeptide chain elongation
Organism: Chlamydia muridarum (strain MoPn / Nigg)

Class: Protein biosynthesis

Member: Elongation factor P 1, gene efp1 (TC_0398), UniProt Q9PKR6
  Location: Cytoplasm
  Function: Involved in peptide bond synthesis. Stimulates efficient translation and peptide-bond synthesis on native or reconstituted 70S ribosomes in vitro. Probably functions indirectly by altering the affinity of the ribosome for aminoacyl-tRNA, thus increasing their reactivity as acceptors for peptidyl transferase (By similarity).
Member: Elongation factor P 2, gene efp2 (TC_0133), UniProt Q9PLH1
  Location: Cytoplasm
  Function: Involved in peptide bond synthesis. Stimulates efficient translation and peptide-bond synthesis on native or reconstituted 70S ribosomes in vitro. Probably functions indirectly by altering the affinity of the ribosome for aminoacyl-tRNA, thus increasing their reactivity as acceptors for peptidyl transferase (By similarity).
